Pyrethrolone + Chrysanthemoyl-CoA <=> Pyrethrin I
KEGG reaction R13663

Equation
Pyrethrolone + Chrysanthemoyl-CoA <=> Pyrethrin I

Substrate-product pairs
* Pyrethrin I / Pyrethrolone (RC00055)

Comment
* GDSL lipase
* unclear reaction

References
* Kikuta Y et al. Identification and characterization of a GDSL lipase-like protein that catalyzes the ester-forming reaction for pyrethrin biosynthesis in Tanacetum  cinerariifolium- a new target for plant protection. Plant J 71:183-93 (2012) PMID:22385412
